1-(9Z-octadecenoyl)-sn-glycero-3-phospho-(1'-sn-glycerol) + hexadecanoyl-CoA = 1-(9Z-octadecenoyl)-2-hexadecanoyl-sn-glycero-3-phospho-(1'-sn-glycerol) + CoA
Rhea reaction RHEA:35863

Left side:
- 1-(9Z-octadecenoyl)-sn-glycero-3-phospho-(1'-sn-glycerol) [1-(9Z-octadecenoyl)-sn-glycero-3-phospho-(1'-sn-glycerol)(1−)]: CHEBI:72828; formula C24H46O9P, charge -1; SMILES CCCCCCCC/C=C\CCCCCCCC(=O)OC[C@@H](O)COP(=O)([O-])OC[C@@H](O)CO
- hexadecanoyl-CoA [palmitoyl-CoA(4−)]: CHEBI:57379; formula C37H62N7O17P3S, charge -4; SMILES CCCCCCCCCCCCCCCC(=O)SCCNC(=O)CCNC(=O)[C@H](O)C(C)(C)COP(=O)([O-])OP(=O)([O-])OC[C@H]1O[C@@H](n2cnc3c(N)ncnc32)[C@H](O)[C@@H]1OP(=O)([O-])[O-]
Right side:
- 1-(9Z-octadecenoyl)-2-hexadecanoyl-sn-glycero-3-phospho-(1'-sn-glycerol) [1-[(9Z)-octadec-9-enoyl]-2-hexadecanoyl-sn-glycero-3-phospho-(1'-sn-glycerol)(1−)]: CHEBI:72832; formula C40H76O10P, charge -1; SMILES CCCCCCCC/C=C\CCCCCCCC(=O)OC[C@H](COP(=O)([O-])OC[C@@H](O)CO)OC(=O)CCCCCCCCCCCCCCC
- CoA [coenzyme A(4−)]: CHEBI:57287; formula C21H32N7O16P3S, charge -4; SMILES CC(C)(COP(=O)([O-])OP(=O)([O-])OC[C@H]1O[C@@H](n2cnc3c(N)ncnc32)[C@H](O)[C@@H]1OP(=O)([O-])[O-])[C@@H](O)C(=O)NCCC(=O)NCCS
Reaction SMILES (left to right): CCCCCCCC/C=C\CCCCCCCC(=O)OC[C@@H](O)COP(=O)([O-])OC[C@@H](O)CO.CCCCCCCCCCCCCCCC(=O)SCCNC(=O)CCNC(=O)[C@H](O)C(C)(C)COP(=O)([O-])OP(=O)([O-])OC[C@H]1O[C@@H](N2C=NC3=C2N=CN=C3N)[C@H](O)[C@@H]1OP(=O)([O-])[O-]>>CCCCCCCC/C=C\CCCCCCCC(=O)OC[C@H](COP(=O)([O-])OC[C@@H](O)CO)OC(=O)CCCCCCCCCCCCCCC.CC(C)(COP(=O)([O-])OP(=O)([O-])OC[C@H]1O[C@@H](N2C=NC3=C2N=CN=C3N)[C@H](O)[C@@H]1OP(=O)([O-])[O-])[C@@H](O)C(=O)NCCC(=O)NCCS
Status: approved, chemically balanced.
Specific form of: 1-acyl-sn-glycero-3-phospho-(1'-sn-glycerol) + an acyl-CoA = a 1,2-diacyl-sn-glycero-3-phospho-(1'-sn-glycerol) + CoA (RHEA:33203)

Enzymes curated in Swiss-Prot (2 proteins, 2 organisms):
- Homo sapiens (Human): LPGAT1, Acyl-CoA:lysophosphatidylglycerol acyltransferase 1 (Q92604; physiological direction left-to-right; experimental; PMID:15485873)
- Mus musculus (Mouse): Lpgat1, Acyl-CoA:lysophosphatidylglycerol acyltransferase 1 (Q91YX5; physiological direction left-to-right; by similarity)

Literature: PMID:15485873
